geranylnaringenin
Homo sapiens, Comparative Toxicogenomics Database, MeSH C000623391

Geranylnaringenin results in decreased expression of protein:
- BIRC5, CCND1 (PMID 28666623)

Geranylnaringenin results in increased phosphorylation of protein:
- MAPK1, MAPK3 (PMID 28666623)

Geranylnaringenin results in decreased phosphorylation of protein:
- STAT3 (PMID 28666623)

Interactions in context:
- geranylnaringenin inhibits the reaction [IL6 protein results in increased phosphorylation of STAT3 protein] (PMID 28666623)
- geranylnaringenin binds to and results in increased phosphorylation of PTPN11 protein (PMID 28666623)
- PTPN11 protein affects the reaction [geranylnaringenin results in decreased phosphorylation of STAT3 protein] (PMID 28666623)
- geranylnaringenin affects the expression of and results in increased phosphorylation of SRC protein (PMID 28666623)
- pervanadate inhibits the reaction [geranylnaringenin results in decreased phosphorylation of STAT3 protein] (PMID 28666623)

Effects on cell and tissue processes:
- geranylnaringenin results in decreased cell growth, in Prostate, Cell Line, Tumor (PMID 28666623)
- geranylnaringenin results in decreased cellular metabolic process, in Prostate, Cell Line, Tumor (PMID 28666623)
- [geranylnaringenin affects mitotic cell cycle process] which results in increased G0 to G1 transition, in Prostate, Cell Line, Tumor (PMID 28666623)
- geranylnaringenin affects mitotic cell cycle process, in Prostate, Cell Line, Tumor (PMID 28666623)
